Organism: Macaca mulatta
Source: miRTarBase
Content: experimentally tested microRNA to target interactions; genes are those of the organism named

Repressed targets with strong evidence (1):
- ESRRG (estrogen related receptor gamma): Luciferase reporter assay (site AAUGAAGGA, UGAAGGA); PMID 23589079

microRNA: hsa-miR-205-5p
